3-phenylpropanoate and 3-(3-hydroxyphenyl)propanoate degradation to 2-hydroxypentadienoate

Source: MetaCyc pathway diagram

Processes:
1. 3-phenylpropanoate + H+ + O2 + NADH => 3-(5,6-dihydroxycyclohexa-1,3-dien-1-yl)propanoate + NAD+
   catalysed by: putative 3-phenylpropionate/cinnamate dioxygenase (HcaC, HcaD, HcaE, HcaF)
2. 3-(5,6-dihydroxycyclohexa-1,3-dien-1-yl)propanoate + NAD+ => NADH + H+ + 2,3-DHP
   catalysed by: HcaB
3. H+ + NADH + 3-(3-hydroxyphenyl)propanoate + O2 => NAD+ + H2O + 2,3-DHP
   catalysed by: MhpA
4. O2 + 2,3-DHP => (2Z,4E)-2-hydroxy-6-oxonona-2,4-diene-1,9-dioate + H+
   catalysed by: MhpB (needs or is activated by Fe2+) (inhibited by 5,5'-dithio-bis-2-nitrobenzoate, p-hydroxymercuribenzoate)
5. H2O + (2Z,4E)-2-hydroxy-6-oxonona-2,4-diene-1,9-dioate => (2Z)-2-hydroxypenta-2,4-dienoate + succinate + H+
   catalysed by: MhpC (inhibited by p-hydroxymercuribenzoate)

Identifier: HCAMHPDEG-PWY
